SynGO synapse annotation of Unc13a
GO-CAM causal activity model. Organism: Mus musculus.
Rationale: First description of the Munc13-1 knock out mouse using electrophysiology in autistic mouse hippocampal and stratal neurons. Figure 1 shows a 90% reduction in glutamatergic synaptic transmission. GABAergic transmission id not impaired. Figure 2 shows that the impaired glutamatergic neurotransmission results from a decrease in the size of the readily releasable vesicle pool, assessed by sucrose application.. Experimental description: Mouse knock-out model; Deletion mutations in the mouse gene for Munc13-1 were generated by homologous recombination in embryonic stem cells.

Annotated activities:
1. activity of Unc13a [PMID 10440375]
   part of: synaptic vesicle exocytosis (occurs in glutamatergic synapse (part of hippocampal formation)) [PMID 10440375]

Gene products: Unc13a